A KEGG ortholog group

Functional classification:
KEGG Orthology (KO) > Not Included in Pathway or Brite > Unclassified: genetic information processing > Viral proteins

Name of this ortholog: Lake Sinai virus RNA-directed RNA polymerase
KEGG ortholog K26712
Symbol: RdRp
